2,3,4,5-Tetrahydro-7,8-dihydroxy-1-phenyl-1H-3-benzazepine
Homo sapiens, Comparative Toxicogenomics Database, MeSH D015647

Interactions in context:
- 2,3,4,5-Tetrahydro-7,8-dihydroxy-1-phenyl-1H-3-benzazepine results in increased activity of and results in increased cleavage of CASP3 protein (PMID 17136323)
- Acetylcysteine inhibits the reaction [2,3,4,5-Tetrahydro-7,8-dihydroxy-1-phenyl-1H-3-benzazepine results in increased activity of and results in increased cleavage of CASP3 protein] (PMID 17136323)
- 2,3,4,5-Tetrahydro-7,8-dihydroxy-1-phenyl-1H-3-benzazepine results in increased activity of and results in increased cleavage of CASP7 protein (PMID 17136323)
- Acetylcysteine inhibits the reaction [2,3,4,5-Tetrahydro-7,8-dihydroxy-1-phenyl-1H-3-benzazepine results in increased activity of and results in increased cleavage of CASP7 protein] (PMID 17136323)
- COMT protein results in increased methylation of 2,3,4,5-Tetrahydro-7,8-dihydroxy-1-phenyl-1H-3-benzazepine (PMID 11160877)
- 2,3,4,5-Tetrahydro-7,8-dihydroxy-1-phenyl-1H-3-benzazepine binds to and results in increased activity of DRD1 protein (PMID 15985612)
